Pathway figure: Proposed model for the role of TRPC1 in Darier's disease: We propose that in Darier's disease keratinocytes, the nonfunctional SERCA fails to maintain the adequate ER calcium pool (⊝, compromised function)
Paper: Up-Regulation of Transient Receptor Potential Canonical 1 (TRPC1) following Sarco(endo)plasmic Reticulum Ca2+ ATPase 2 Gene Silencing Promotes Cell Survival: A Potential Role for TRPC1 in Darier's Disease. Biswaranjan Pani, et al. Mol Biol Cell. 2006 Oct;17(10):4446-4458. PMC1635355, F8

Caption: Proposed model for the role of TRPC1 in Darier's disease: We propose that in Darier's disease keratinocytes, the nonfunctional SERCA fails to maintain the adequate ER calcium pool (⊝, compromised function). This decreased SERCA activity in turn up-regulates the store-operated plasma membrane calcium channel TRPC1, in an undefined mechanism dependent on NF-κB. Overexpressed TRPC1 channels augment store-operated calcium influx. The incoming calcium is pumped out via the plasma membrane calcium ATPase (PMCA) and also used for the cells physiological need. An optimal level of this calcium brings about proper growth and proliferation (⊕, positive effect) by activating NF-κB pathway. This confers resistance to apoptosis by regulating the expression of proproliferative/antiapoptotic genes. However, if there is an overload this calcium might be detrimental, leading to stress-induced apoptosis or uncontrolled proliferation accounting for cancerous state (?). It is also proposed that isotretinoin, by yet another undefined mechanism (?) regulates the calcium influx via TRPC1 and blocks the calcium overload, thereby inhibiting hyperproliferation and probably cancer.
